brucine
Sus scrofa, Comparative Toxicogenomics Database, MeSH C083806

Interactions in context:
- brucine analog promotes the reaction [N-Methylscopolamine binds to CHRM2 protein] (PMID 12757728)
